Organism: Mycobacteriaceae
Source: RegPrecise 3
Regulator type: RNA regulatory element
Genomes: Mycobacterium tuberculosis H37Rv (1 genes); Mycobacterium marinum M (1 genes); Mycobacterium smegmatis str. MC2 155 (1 genes); Mycobacterium leprae TN (1 genes); Mycobacterium flavescens PYR-GCK (1 genes); Mycobacterium vanbaalenii PYR-1 (1 genes); Mycobacterium abscessus ATCC 19977 (1 genes)

Regulated gene orthologs, most conserved first:
- ileS (Isoleucyl-tRNA synthetase (EC 6.1.1.5)): 7 of 7 genomes (Rv1536, MMAR_2356, MSMEG_3169, ML1195, Mflv_3644, Mvan_2769, MAB_2705c)

Regulog: T-box(Ile) - Mycobacteriaceae
Biological process: Amino acid metabolism
Effector: Ile-tRNA
Regulator family: RF00230
